MNXR134030: aldose reductase

Reaction: NADH (MNXM10) + H(+) (MNXM1) + acrolein (MNXM2345) = allyl alcohol (MNXM3212) + NAD(+) (MNXM8)
Mass and charge balanced.
Compounds:
- NADH (MNXM10; chebi:57945), C21H27N7O14P2, charge -2, SMILES NC(=O)C1=CN([C@@H]2O[C@H](COP(=O)([O-])OP(=O)([O-])OC[C@H]3O[C@@H](N4C=NC5=C4N=CN=C5N)[C@H](O)[C@@H]3O)[C@@H](O)[C@H]2O)C=CC1
- H(+) (MNXM1; mnx:PROTON), H, charge 1, SMILES [H+]
- acrolein (MNXM2345; chebi:15368), C3H4O, charge 0, SMILES C=CC=O
- allyl alcohol (MNXM3212; chebi:16605), C3H6O, charge 0, SMILES C=CCO
- NAD(+) (MNXM8; chebi:57540), C21H26N7O14P2, charge -1, SMILES NC(=O)C1=CC=C[N+]([C@@H]2O[C@H](COP(=O)([O-])OP(=O)([O-])OC[C@H]3O[C@@H](N4C=NC5=C4N=CN=C5N)[C@H](O)[C@@H]3O)[C@@H](O)[C@H]2O)=C1
EC numbers: 1.1.1.21 (aldose reductase)

The same reaction in each source database:
- SABIO-RK 9821: NADH + H+ + Acrolein = NAD+ + 2-Propen-1-ol
